A logical model


Species
- TLR5: levels 0-1; fixed. HGNC:11851 Reviews: Kawai, Cell Death and Differentiation, 2006 (doi:10.1038/sj.cdd.4401850) Troutman, Cell Cycle, 2012 (doi:10.4161/cc.21572) MacLeod, Science Signaling, 2007 (doi:10.1126/stke.4022007pe48) - In T cells Papers: Bradao, Gut Microbes, 2015 (doi:10.1080/19490976.2015.1034417) - In primary small intestinal epithelial cells
- MyD88: levels 0-1. HGNC:7562 Reviews: Kawai, Cell Death and Differentiation, 2006 (doi:10.1038/sj.cdd.4401850) Troutman, Cell Cycle, 2012 (doi:10.4161/cc.21572) Chattopadhyay, Cytokine & growth factor reviews, 2014 (doi:10.1016/j.cytogfr.2014.06.002) Papers: Choi, Journal of Biologica Chemistry, 2010 (doi:10.1074/jbc.M110.158394) - In mouse primary epithelial cells George, Journal of Biological Chemistry, 2011 (doi:10.1074/jbc.M110.159996) - In Human embryonic kidney (HEK) 293 cells. Bradao, Gut Microbes, 2015 (doi:10.1080/19490976.2015.1034417) - In primary small intestinal epithelial cells
- TRIF: symbol TICAM1; levels 0-1. HGNC:18348 Reviews: MacLeod, Science Signaling, 2007 (doi:10.1126/stke.4022007pe48) - In T cells Troutman, Cell Cycle, 2012 (doi:10.4161/cc.21572) Papers: Choi, Journal of Biologica Chemistry, 2010 (doi:10.1074/jbc.M110.158394) - In mouse primary epithelial cells Bradao, Gut Microbes, 2015 (doi:10.1080/19490976.2015.1034417) - In primary small intestinal epithelial cells
- BCAP: symbol PIK3AP1; levels 0-1. HGNC:30034 Troutman, Cell Cycle, 2012 (doi:10.4161/cc.21572)
- IRAK4: levels 0-1. HGNC:17967 Reviews: Kawai, Cell Death and Differentiation, 2006 (doi:10.1038/sj.cdd.4401850) Chattopadhyay, Cytokine & growth factor reviews, 2014 (doi:10.1016/j.cytogfr.2014.06.002) Troutman, Cell Cycle, 2012 (doi:10.4161/cc.21572) Papers: George, Journal of Biological Chemistry, 2011 (doi:10.1074/jbc.M110.159996) - In Human embryonic kidney (HEK) 293 cells.
- IRAK1: levels 0-1. HGNC:6112 Reviews: Kawai, Cell Death and Differentiation, 2006 (doi:10.1038/sj.cdd.4401850) Troutman, Cell Cycle, 2012 (doi:10.4161/cc.21572) Chattopadhyay, Cytokine & growth factor reviews, 2014 (doi:10.1016/j.cytogfr.2014.06.002) Papers: Muroi, Journal of leucocyte biology, 2008 (doi:10.1189/jlb.0907629) - human embryonic kidney (HEK)293 cell line George, Journal of Biological Chemistry, 2011 (doi:10.1074/jbc.M110.159996) - In Human embryonic kidney (HEK) 293 cells.
- PIK3CA: symbol PI3K; levels 0-1. HGNC:8975 Reviews: Troutman, Cell Cycle, 2012 (doi:10.4161/cc.21572) Kane, Immunological Reviews, 2003 (PMID/12670391)
- TRAF6: levels 0-1. HGNC:12036 Reviews: Kawai, Cell Death and Differentiation, 2006 (doi:10.1038/sj.cdd.4401850) Troutman, Cell Cycle, 2012 (doi:10.4161/cc.21572) Ajibade, Trends in Immunology, 2013 (doi:10.1016/j.it.2013.03.007) Chattopadhyay, Cytokine & growth factor reviews, 2014 (doi:10.1016/j.cytogfr.2014.06.002) Papers: Gohda, Journal of Immunology, 2004 (doi:10.4049/jimmunol.173.5.2913) - In mouse macrophages Muroi, Journal of leucocyte biology, 2008 (doi:10.1189/jlb.0907629) - human embryonic kidney (HEK)293 cell line
- PDPK1: levels 0-1. HGNC:8816 Reviews: Troutman, Cell Cycle, 2012 (doi:10.4161/cc.21572) Papers: McGuire, Molecular and Cellular biology, 2013 (doi:10.1128/MCB.01691-12). - In RAW264.7 cells, BMDM and HeLa cells.
- Akt1/2: symbol Akt; levels 0-1. HGNC:391 HGNC:392 Reviews: Kane, Immunological Reviews, 2003 (PMID/12670391) Troutman, Cell Cycle, 2012 (doi:10.4161/cc.21572) Papers: Rhe, Journal of Biological Chemistry, 2006 (doi:16644730) - In Colonic Epithelial Cells. McGuire, Molecular and Cellular biology, 2013 (doi:10.1128/MCB.01691-12). - In RAW264.7 cells, BMDM and HeLa cells.
- MAP3K7: symbol TAK1; levels 0-1. HGNC:6859 Reviews: Kawai, Cell Death and Differentiation, 2006 (doi:10.1038/sj.cdd.4401850) Troutman, Cell Cycle, 2012 (doi:10.4161/cc.21572) Chattopadhyay, Cytokine & growth factor reviews, 2014 (doi:10.1016/j.cytogfr.2014.06.002) Ajibade, Trends in Immunology, 2013 (doi:10.1016/j.it.2013.03.007)
- TAB1/2/3 or MAP3K7IP1/2: symbol TAB; levels 0-1. HGNC:18157 HGNC:17075 HGNC:30681 Reviews: Kawai, Cell Death and Differentiation, 2006 (doi:10.1038/sj.cdd.4401850) Ajibade, Trends in Immunology, 2013 (doi:10.1016/j.it.2013.03.007)
- MAP3K7c: symbol TAK1c; levels 0-1. Cytoplasmic TAK1 Reviews: Ajibade, Trends in Immunology, 2013 (doi:10.1016/j.it.2013.03.007) Chattopadhyay, Cytokine & growth factor reviews, 2014 (doi:10.1016/j.cytogfr.2014.06.002) Papers: Cui, Molecular and Cellular Biology, 2012 (doi:10.1128/MCB.00722-12) - In HEK 293 cells and HeLa cells.
- SCFbTrCP: levels 0-1. HGNC:9928 HGNC:2551 HGNC:10899 Papers: Cui, Molecular and Cellular Biology, 2012 (doi:10.1128/MCB.00722-12) - In HEK 293 cells and HeLa cells.
- IKBKB/CHUK: symbol IKBKB; levels 0-1. HGNC:5960 Reviews: Kawai, Cell Death and Differentiation, 2006 (doi:10.1038/sj.cdd.4401850) Carmody, Cellular and Molecular Immunology, 2007 (PMID:17349209) Gantke, Cell Research, 2011 (doi:10.1038/cr.2010.173) Troutman, Cell Cycle, 2012 (doi:10.4161/cc.21572) Gantke, Immunological Reviews, 2012 (doi:10.1111/j.1600-065X.2012.01104.x). Ajibade, Trends in Immunology, 2013 (doi:10.1016/j.it.2013.03.007) Chen, Current Opinion in Immunology, 2013 (doi:10.1016/j.coi.2012.12.005) Papers: Beinke, Molecular and Cellular Biology, 2003 (doi.10.1128/MCB.24.21.9658). - In BMDMs from BALB/c mice were and RA
- Ikba: symbol NFKBIA; levels 0-1. HGNC:7797 Reviews: Kawai, Cell Death and Differentiation, 2006 (doi:10.1038/sj.cdd.4401850) Carmody, Cellular and Molecular Immunology, 2007 (PMID:17349209) Gantke, Cell Research, 2011 (doi:10.1038/cr.2010.173) Ajibade, Trends in Immunology, 2013 (doi:10.1016/j.it.2013.03.007) Chen, Current Opinion in Immunology, 2013 (doi:10.1016/j.coi.2012.12.005) Papers: Tallant, BMC Microbiology, 2004 (doi:10.1186/1471-2180-4-33) - In HT29 intestinal epithelial cells
- MAP2K1/2 or MEK1/2: symbol MAP2K2; levels 0-1. HGNC:6840 HGNC:6842 Reviews: Symons, Trends in Immunology, 2006 (doi:10.1016/j.it.2005.11.007) Meng, Protein and Cell, 2011 (doi:10.1007/s13238-011-1113-3) Gantke, Cell Research, 2011 (doi:10.1038/cr.2010.173) Gantke, Immunological Reviews, 2012 (doi:10.1111/j.1600-065X.2012.01104.x). Papers: Beinke, Molecular and Cellular Biology, 2003 (doi.10.1128/MCB.24.21.9658). - In BMDMs from BALB/c mice were and RAW264.7 cells. Roget, Molecular and Cellular Biology, 2012 (doi:10.1128/MCB.01065-12). - In mouse Bone marrow-derived macrophages (BMDM)
- MAP2K3_MAP2K6: symbol MAP2K3; levels 0-1. HGNC:6843 HGNC:6846 Reviews: Symons, Trends in Immunology, 2006 (doi:10.1016/j.it.2005.11.007) Meng, Protein and Cell, 2011 (doi:10.1007/s13238-011-1113-3)
- MAP2K4_MAP2K7: symbol MAP2K7; levels 0-1. HGNC:6844 HGNC:6847 Reviews: Symons, Trends in Immunology, 2006 (doi:10.1016/j.it.2005.11.007) Meng, Protein and Cell, 2011 (doi:10.1007/s13238-011-1113-3)
- Tpl2: symbol MAP3K8; levels 0-1. HGNC:6860 Reviews: Gantke, Cell Research, 2011 (doi:10.1038/cr.2010.173) Gantke, Immunological Reviews, 2012 (doi:10.1111/j.1600-065X.2012.01104.x). Papers: Beinke, Molecular and Cellular Biology, 2003 (doi.10.1128/MCB.24.21.9658). - In BMDMs from BALB/c mice were and RAW264.7 cells. Roget, Molecular and Cellular Biology, 2012 (doi:10.1128/MCB.01065-12). - In mouse Bone marrow-derived macrophages (BMDM)
- NFKB1: levels 0-1. HGNC:7794 Reviews: Gantke, Cell Research, 2011 (doi:10.1038/cr.2010.173) Gantke, Immunological Reviews, 2012 (doi:10.1111/j.1600-065X.2012.01104.x). Papers: Beinke, Molecular and Cellular Biology, 2003 (doi.10.1128/MCB.24.21.9658). - In BMDMs from BALB/c mice were and RAW264.7 cells. Roget, Molecular and Cellular Biology, 2012 (doi:10.1128/MCB.01065-12). - In mouse Bone marrow-derived macrophages (BMDM) Choi, Journal of Biologica Chemistry, 2010 (doi:10.1074/jbc.M110.158394) - In mouse primary epithelial cells
- RPS6KA1/2 or RSK1/3: symbol RPS6KA2; levels 0-1. HGNC:10430 HGNC:10431 Reviews: Cargnello, Microbiology and Molecular Biology Reviews, 2011 (doi:10.1128/MMBR.00031-10) Papers: Zaru, Nature Immunology, 2007 (doi:10.1038/ni1517) - In mouse Dendritic Cells
- MKNK1/2 or MNK1/2: symbol MKNK1; levels 0-1. HGNC:7110 HGNC:7111 Papers: Buxadé, Immunity, 2005 (doi:10.1016/j.immuni.2005.06.009) - In Jurkat T cells
- GSK3b: levels 0-1. HGNC:4617 Reviews: Kane, Immunological Reviews, 2003 (PMID/12670391) Papers: Hu, Immunity, 2006 (doi:10.1016/j.immuni.2006.02.014) - In human CD14+ monocytes and THP-1 cells.
- RPS6KA5/4 or MSK1/2: symbol RPS6KA5; levels 0-1. HGNC:10434 HGNC:10433 Reviews: Romeo, Biochemical Journal, 2012 (doi:10.1042/BJ20110289) Cargnello, Microbiology and Molecular Biology Reviews, 2011 (doi:10.1128/MMBR.00031-10) Papers: Zaru, Nature Immunology, 2007 (doi:10.1038/ni1517) - In mouse Dendritic Cells Kaiser, European Journal of Immunology, 2007 (doi:10.1002/eji.200636606) - In T cell lymphoma VL3 cell line
- JNK1/2 or MAPK8/9: symbol JNK; levels 0-1. HGNC:20184 HGNC:6886 Reviews: Symons, Trends in Immunology, 2006 (doi:10.1016/j.it.2005.11.007) Kawai, Cell Death and Differentiation, 2006 (doi:10.1038/sj.cdd.4401850) Troutman, Cell Cycle, 2012 (doi:10.4161/cc.21572) Arthur, Nature Reviews Immunology, 2013 (doi:10.1038/nri3495) Ajibade, Trends in Immunology, 2013 (doi:10.1016/j.it.2013.03.007) Chattopadhyay, Cytokine & growth factor reviews, 2014 (doi:10.1016/j.cytogfr.2014.06.002) Papers: Gohda, Journal of Immunology, 2004 (doi:10.4049/jimmunol.173.5.2913) - In mouse macrophages Tallant, BMC Microbiology, 2004 (doi:10.1186/1471-2180-4-33) -
- MAPK14: symbol P38a; levels 0-1. HGNC:6876 Reviews: Symons, Trends in Immunology, 2006 (doi:10.1016/j.it.2005.11.007) Kawai, Cell Death and Differentiation, 2006 (doi:10.1038/sj.cdd.4401850) Troutman, Cell Cycle, 2012 (doi:10.4161/cc.21572) Ajibade, Trends in Immunology, 2013 (doi:10.1016/j.it.2013.03.007) Chattopadhyay, Cytokine & growth factor reviews, 2014 (doi:10.1016/j.cytogfr.2014.06.002) Papers: Gohda, Journal of Immunology, 2004 (doi:10.4049/jimmunol.173.5.2913) - In mouse macrophages Tallant, BMC Microbiology, 2004 (doi:10.1186/1471-2180-4-33) - In HT29 intestinal epithelial cells Hu, Immunity, 2006 (doi:10.1016/j.im
- ERK1/2: symbol ERK; levels 0-1. HGNC:6877 HGNC:6871 Reviews: Symons, Trends in Immunology, 2006 (doi:10.1016/j.it.2005.11.007) Kawai, Cell Death and Differentiation, 2006 (doi:10.1038/sj.cdd.4401850) Gantke, Cell Research, 2011 (doi:10.1038/cr.2010.173) Troutman, Cell Cycle, 2012 (doi:10.4161/cc.21572) Gantke, Immunological Reviews, 2012 (doi:10.1111/j.1600-065X.2012.01104.x). Arthur, Nature Reviews Immunology, 2013 (doi:10.1038/nri3495) Ajibade, Trends in Immunology, 2013 (doi:10.1016/j.it.2013.03.007) Chattopadhyay, Cytokine & growth factor reviews, 2014 (doi:10.1016/j.cytogfr.2014.06.002) Papers: Beinke, Molecular and Cel
- MAPKAPK2/3 or MK2/3: symbol MAPKAPK2; levels 0-1. HGNC:6887 HGNC:6888 Reviews: Shiryaev, cellular Signaling, 2010 (doi:10.1016/j.cellsig.2010.03.002) Ronkina, Biochemical Pharmacology, 2010 (doi:10.1016/j.bcp.2010.06.021) Papers. McGuire, Molecular and Cellular biology, 2013 (doi:10.1128/MCB.01691-12). - In RAW264.7 cells, BMDM and HeLa cells.
- cJUN: symbol JUN; levels 0-1. HGNC:6204 Reviews: Eriksson, 2005 (ISBN:9521026278) Shaulian, Oncogene, 2001 (doi:10.1038/sj.onc.1204383) Meng, Protein and Cell, 2011 (doi:10.1007/s13238-011-1113-3) Papers: Hu, Immunity, 2006 (doi:10.1016/j.immuni.2006.02.014) - In human CD14+ monocytes and THP-1 cells.
- cFOS: symbol FOS; levels 0-1. HGNC:3796 Reviews: Eriksson, 2005 (ISBN:9521026278) Shaulian, Oncogene, 2001 (doi:10.1038/sj.onc.1204383) Meng, Protein and Cell, 2011 (doi:10.1007/s13238-011-1113-3) Papers: Hu, Immunity, 2006 (doi:10.1016/j.immuni.2006.02.014) - In human CD14+ monocytes and THP-1 cells.
- p65/p50 or RelA/NFkB1: symbol NFkB; levels 0-1. HGNC:9955 HGNC:7794 Reviews: Kawai, Cell Death and Differentiation, 2006 (doi:10.1038/sj.cdd.4401850) Carmody, Cellular and Molecular Immunology, 2007 (PMID:17349209) Gantke, Cell Research, 2011 (doi:10.1038/cr.2010.173) Troutman, Cell Cycle, 2012 (doi:10.4161/cc.21572) Ajibade, Trends in Immunology, 2013 (doi:10.1016/j.it.2013.03.007) Chen, Current Opinion in Immunology, 2013 (doi:10.1016/j.coi.2012.12.005) Chattopadhyay, Cytokine & growth factor reviews, 2014 (doi:10.1016/j.cytogfr.2014.06.002) Papers: Tallant, BMC Microbiology, 2004 (doi:10.1186/1471-2180-4-33) - In HT29 intestinal epitheli
- cJUN/cFOS: symbol AP1; levels 0-1. HGNC:6204 HGNC:3796 Reviews: Shaulian, Oncogene, 2001 (doi:10.1038/sj.onc.1204383) Eriksson, 2005 (ISBN:9521026278) Kawai, Cell Death and Differentiation, 2006 (doi:10.1038/sj.cdd.4401850) Meng, Protein and Cell, 2011 (doi:10.1007/s13238-011-1113-3) Troutman, Cell Cycle, 2012 (doi:10.4161/cc.21572) Ajibade, Trends in Immunology, 2013 (doi:10.1016/j.it.2013.03.007) Chattopadhyay, Cytokine & growth factor reviews, 2014 (doi:10.1016/j.cytogfr.2014.06.002) Papers: Hu, Immunity, 2006 (doi:10.1016/j.immuni.2006.02.014) - In human CD14+ monocytes and THP-1 cells.
- CREB1: levels 0-1. Reviews: Kane, Immunological Reviews, 2003 (PMID/12670391) Hazeki, Biological and Pharmaceutical Bulletin, 2007 (doi:10.1248/bpb.30.1617) Papers: Hu, Immunity, 2006 (doi:10.1016/j.immuni.2006.02.014) - In human CD14+ monocytes and THP-1 cells. Kaiser, European Journal of Immunology, 2007 (doi:10.1002/eji.200636606) - In T cell lymphoma VL3 cell line
- DUSP14/DUSP16: symbol DUSP; levels 0-1. HGNC:17007 HGNC:17909 Reviews: Arthur, Nature Reviews Immunology, 2013 (doi:10.1038/nri3495) Papers: Kumabe, Microbiology and Immunology, 2010 (doi:10.1111/j.1348-0421.2009.00188.x) - In mouse CD4 T cells. Musikacharoen, journal of Biological Chemistry, 2011 (doi:10.1074/jbc.M111.245019) - In Mouse Th1 clones 28-4 and Th2 clone MS-SB
- A20: symbol TNFAIP3; levels 0-1. HGNC:11896 Reviews: Ma, Nature Reviews Immunology, 2012 (doi:10.1038/nri3313) Catrysse, Trends in Immunology, 2014 (doi:10.1016/j.it.2013.10.005) Papers. Shembade, Science, 2010 (doi:10.1126/science.1182364) - In MEFs and 293T cells
- ZFP36: levels 0-1. HGNC:12862 Reviews: Blackshear, Biochemical Society Transactions (doi: 10.1042/bst0300945) Ronkina, Biochemical Pharmacology, 2010 (doi:10.1016/j.bcp.2010.06.021) Papers: Ojilvie, The journal of Biological Chemistry, 2009 (doi:10.1074/jbc.M901229200) - In primary murine and human T cells.
- PICytokines: levels 0-1. Reviews: Blackshear, Biochemical Society Transactions (doi: 10.1042/bst0300945) Ronkina, Biochemical Pharmacology, 2010 (doi:10.1016/j.bcp.2010.06.021) Gantke, Cell Research, 2011 (doi:10.1038/cr.2010.173) Ajibade, Trends in Immunology, 2013 (doi:10.1016/j.it.2013.03.007) Papers: Hu, Immunity, 2006 (doi:10.1016/j.immuni.2006.02.014) - In human CD14+ monocytes and THP-1 cells. McCarron, Journal of Immunology, 2009 (PMID:19109135) -In activated human neonatal CD8 T cells. Ojilvie, The journal of Biological Chemistry, 2009 (doi:10.1074/jbc.M901229200) - In primary murine and human T cells. Makela
- Survival: levels 0-1. Reviews: Kane, Immunological Reviews, 2003 (PMID/12670391) Meng, Protein and Cell, 2011 (doi:10.1007/s13238-011-1113-3) Papers:
- AICytokines: levels 0-1. Reviews: Hazeki, Biological and Pharmaceutical Bulletin, 2007 (doi:10.1248/bpb.30.1617) Papers: Hu, Immunity, 2006 (doi:10.1016/j.immuni.2006.02.014) - In human CD14+ monocytes and THP-1 cells.
- PIK3R1: levels 0-1. HGNC:8979 Reviews: Troutman, Cell Cycle, 2012 (doi:10.4161/cc.21572) Papers: Rhe, Journal of Biological Chemistry, 2006 (doi:16644730) - In Colonic Epithelial Cells.
- IKBKG: levels 0-1. HGNC:5961 Review: Kawai, Cell Death and Differentiation, 2006 (doi:10.1038/sj.cdd.4401850) Troutman, Cell Cycle, 2012 (doi:10.4161/cc.21572) Ajibade, Trends in Immunology, 2013 (doi:10.1016/j.it.2013.03.007)

Logical rules
- MyD88: level 1 if TLR5 = 1; otherwise 0
   inputs: TLR5 (activates)
- TRIF: level 1 if TLR5 = 1; otherwise 0
   inputs: TLR5 (activates)
- BCAP: level 1 if MyD88 = 1; otherwise 0
   inputs: MyD88 (activates)
- IRAK4: level 1 if MyD88 = 0 and TICAM1 = 1 or MyD88 = 1; otherwise 0
   inputs: MyD88 (activates), TRIF (activates)
- IRAK1: level 1 if MyD88 = 0 and TICAM1 = 1 and IRAK4 = 1 or MyD88 = 1 and IRAK4 = 1; otherwise 0
   inputs: MyD88 (activates), TRIF (activates), IRAK4 (activates)
- PIK3CA: level 1 if PIK3R1 = 1; otherwise 0
   inputs: PIK3R1 (activates)
- TRAF6: level 1 if IRAK1 = 1; otherwise 0
   inputs: IRAK1 (activates)
- PDPK1: level 1 if PI3K = 1 and MAPKAPK2 = 1; otherwise 0
   inputs: PIK3CA (activates), MAPKAPK2/3 or MK2/3 (activates)
- Akt1/2: level 1 if PDPK1 = 1; otherwise 0
   inputs: PDPK1 (activates)
- MAP3K7: level 1 if TRAF6 = 1 and TAB = 1; otherwise 0
   inputs: TRAF6 (activates), TAB1/2/3 or MAP3K7IP1/2 (activates)
- TAB1/2/3 or MAP3K7IP1/2: level 1 if TRAF6 = 1; otherwise 0
   inputs: TRAF6 (activates)
- MAP3K7c: level 1 if TAK1 = 1 and SCFbTrCP = 1; otherwise 0
   inputs: MAP3K7 (activates), SCFbTrCP (activates)
- SCFbTrCP: otherwise 1
- IKBKB/CHUK: level 1 if TAK1c = 1 and IKBKG = 1; otherwise 0
   inputs: MAP3K7c (activates), IKBKG (activates)
- Ikba: level 1 if SCFbTrCP = 0 or SCFbTrCP = 1 and IKBKB = 0; otherwise 0
   inputs: SCFbTrCP (inhibits), IKBKB/CHUK (inhibits)
- MAP2K1/2 or MEK1/2: level 1 if MAP3K8 = 1; otherwise 0
   inputs: Tpl2 (activates)
- MAP2K3_MAP2K6: level 1 if TAK1c = 1; otherwise 0
   inputs: MAP3K7c (activates)
- MAP2K4_MAP2K7: level 1 if TAK1c = 1; otherwise 0
   inputs: MAP3K7c (activates)
- Tpl2: level 1 if IKBKB = 1 and NFKB1 = 0; otherwise 0
   inputs: IKBKB/CHUK (activates), NFKB1 (inhibits)
- NFKB1: level 1 if IKBKB = 0; otherwise 0
   inputs: IKBKB/CHUK (inhibits)
- RPS6KA1/2 or RSK1/3: level 1 if ERK = 0 and MAPKAPK2 = 1 or ERK = 1; otherwise 0
   inputs: ERK1/2 (activates), MAPKAPK2/3 or MK2/3 (activates)
- MKNK1/2 or MNK1/2: level 1 if P38a = 0 and ERK = 1 or P38a = 1; otherwise 0
   inputs: MAPK14 (activates), ERK1/2 (activates)
- GSK3b: level 1 if Akt = 0; otherwise 0
   inputs: Akt1/2 (inhibits)
- RPS6KA5/4 or MSK1/2: level 1 if P38a = 0 and ERK = 1 or P38a = 1; otherwise 0
   inputs: MAPK14 (activates), ERK1/2 (activates)
- JNK1/2 or MAPK8/9: level 1 if MAP2K7 = 1; otherwise 0
   inputs: MAP2K4_MAP2K7 (activates)
- MAPK14: level 1 if MAP2K3 = 1; otherwise 0
   inputs: MAP2K3_MAP2K6 (activates)
- ERK1/2: level 1 if MAP2K2 = 1; otherwise 0
   inputs: MAP2K1/2 or MEK1/2 (activates)
- MAPKAPK2/3 or MK2/3: level 1 if P38a = 1; otherwise 0
   inputs: MAPK14 (activates)
- cJUN: level 1 if GSK3b = 0 and JNK = 1; otherwise 0
   inputs: GSK3b (inhibits), JNK1/2 or MAPK8/9 (activates)
- cFOS: level 1 if RPS6KA5 = 1; otherwise 0
   inputs: RPS6KA5/4 or MSK1/2 (activates)
- p65/p50 or RelA/NFkB1: level 1 if Akt = 1 and IKBKB = 1 and NFKBIA = 0; otherwise 0
   inputs: Akt1/2 (activates), IKBKB/CHUK (activates), Ikba (inhibits)
- cJUN/cFOS: level 1 if JUN = 1 and FOS = 1; otherwise 0
   inputs: cJUN (activates), cFOS (activates)
- CREB1: level 1 if RPS6KA2 = 0 and GSK3b = 0 and RPS6KA5 = 1 or RPS6KA2 = 1 and GSK3b = 0; otherwise 0
   inputs: RPS6KA1/2 or RSK1/3 (activates), GSK3b (inhibits), RPS6KA5/4 or MSK1/2 (activates)
- DUSP14/DUSP16: level 1 if AP1 = 1 and CREB1 = 1; otherwise 0
   inputs: cJUN/cFOS (activates), CREB1 (activates)
- A20: level 1 if NFkB = 1; otherwise 0
   inputs: p65/p50 or RelA/NFkB1 (activates)
- ZFP36: level 1 if MAPKAPK2 = 0 and CREB1 = 1 and ZFP36 = 0; otherwise 0
   inputs: MAPKAPK2/3 or MK2/3 (inhibits), CREB1 (activates), ZFP36 (inhibits)
- PICytokines: level 1 if NFkB = 1 and AP1 = 1 and ZFP36 = 0; otherwise 0
   inputs: p65/p50 or RelA/NFkB1 (activates), cJUN/cFOS (activates), ZFP36 (inhibits)
- Survival: level 1 if NFkB = 1 and AP1 = 1 and CREB1 = 1; otherwise 0
   inputs: p65/p50 or RelA/NFkB1 (activates), cJUN/cFOS (activates), CREB1 (activates)
- AICytokines: level 1 if AP1 = 1 and CREB1 = 1 and ZFP36 = 0; otherwise 0
   inputs: cJUN/cFOS (activates), CREB1 (activates), ZFP36 (inhibits)
- PIK3R1: level 1 if PIK3AP1 = 1; otherwise 0
   inputs: BCAP (activates)
- IKBKG: level 1 if TRAF6 = 1 and TAK1c = 1; otherwise 0
   inputs: TRAF6 (activates), MAP3K7c (activates)

This is Rodríguez-Jorge2019 - Boolean model of TLR5 signaling for CD4 + T cell activation (BioModels MODEL1903260002).

Publication: PMID 30992399

CD4+ T cells recognize antigens through their T cell receptors (TCRs); however, additional signals involving costimulatory receptors, for example, CD28, are required for proper T cell activation. Alternative costimulatory receptors have been proposed, including members of the Toll-like receptor (TLR) family, such as TLR5 and TLR2. To understand the molecular mechanism underlying a potential costimulatory role for TLR5, we generated detailed molecular maps and logical models for the TCR and TLR5 signaling pathways and a merged model for cross-interactions between the two pathways. Furthermore, we validated the resulting model by analyzing how T cells responded to the activation of these pathways alone or in combination, in terms of the activation of the transcriptional regulators CREB, AP-1 (c-Jun), and NF-κB (p65). Our merged model accurately predicted the experimental results, showing that the activation of TLR5 can play a similar role to that of CD28 activation with respect to AP-1, CREB, and NF-κB activation, thereby providing insights regarding the cross-regulation of these pathways in CD4+ T cells.